Organism: Homo sapiens

Complexes listed under this subunit:
- [this subunit] x2 [PDB; PDB:2acx, PDB:3nyn, PDB:3nyo]

Subunit: GRK6